Possible Homo sapiens genes, matched automatically to the figure's text: C9, C1S, C4B, C4A, C3, C7, C6, MNS1

Caption: Schematic illustration of complement activation and evasion by NS1 protein of flavivirus. NS1 is expressed on the surface (mNS1) and is also secreted by flavivirus-infected cells (sNS1). Circulating sNS1 can subsequently bind to the surface of both infected and uninfected cells. In dengue virus secondary infections, IgM and IgG antibodies to NS1 during the acute phase of the disease can lead to the formation of immune complexes (1) that trigger inflammatory responses, including the activation of the complement cascade to generate the anaphylatoxins C3a and C5a, opsonins, and the membrane attack complex (MAC; reviewed by ) (2). NS1 has also been shown to contribute to viral immune evasion through interaction with complement proteins and its regulators. Binding to the alternative complement pathway regulatory protein FH leads to accelerated breakdown of the alternative pathway convertase with consequent reduced C3b deposition and MAC formation (). NS1 also binds to proC1s/C1s and C4 which results in increased cleavage of C4 to C4a and C4b, what may limit the amount of C4 available (). In addition, C4BP bound to NS1 can act as a cofactor for Factor I-mediated cleavage of C4b to C4c and C4d. Deposition of the sNS1–C4BP complex on the cell surface could lead to inactivation of cell surface bound C4b thereby protecting infected cells from complement mediated lysis (). NS1 from DENV-infected insect cells binds MBL and may protect DENV from MBL-mediated neutralization, suggesting a role for limiting complement activation at the site of the mosquito bite () (3). NS1 was suggested to inhibit MAC formation by interacting with vitronectin (VN), clusterin, and the terminal complement protein C9 (; ) (4).
Paper: The Complement System in Flavivirus Infections. Jonas N. Conde, et al. Front Microbiol. 2017;8:213. PMC5306369, F1
Pathway figure: Complement activation and evasion by NS1 protein of flavivirus
